Functional roles, each with the reactions it catalyses.

Catechol 1,2-dioxygenase (EC 1.13.11.1)
  rxn00588: O2 + Catechol => 2 H+ + cis,cis-Muconate
Muconate cycloisomerase (EC 5.5.1.1)
  rxn02782: Muconolactone <=> H+ + cis,cis-Muconate
Muconolactone isomerase (EC 5.3.3.4)
  rxn02971: Muconolactone => H+ + 3-oxoadipate-enol-lactone
Benzoate 1,2-dioxygenase beta subunit (EC 1.14.12.10)
  rxn03897: NADH + O2 + H+ + Benzoate => NAD + cis-1,2-dihydroxybenzoate
  rxn03898: NADPH + O2 + H+ + Benzoate => NADP + cis-1,2-dihydroxybenzoate

The SEED subsystem above is Benzoate catabolism.
Class: Metabolism of Aromatic Compounds > Peripheral pathways for catabolism of aromatic compounds